Pathway: (R)-pantothenate biosynthesis
Organism: Campylobacter hominis (strain ATCC BAA-381 / DSM 21671 / CCUG 45161 / LMG 19568 / NCTC 13146 / CH001A)

Class: Cofactor biosynthesis

Sub-pathway: beta-alanine from L-aspartate
Step 1 of 1: Aspartate 1-decarboxylase, gene panD (CHAB381_0199), UniProt A7HZW6, EC 4.1.1.11
  L-aspartate + H(+) = beta-alanine + CO2 [RHEA:19497]
  Cofactors: pyruvate
  Location: Cytoplasm
  Function: Catalyzes the pyruvoyl-dependent decarboxylation of aspartate to produce beta-alanine.
  Evidence for the pathway: by sequence model

Sub-pathway: (R)-pantothenate from (R)-pantoate and beta-alanine
Step 1 of 1: Pantothenate synthetase, gene panC (CHAB381_0501), UniProt A7I0P8, EC 6.3.2.1
  (R)-pantoate + beta-alanine + ATP = (R)-pantothenate + AMP + diphosphate + H(+) [RHEA:10912]
  Location: Cytoplasm
  Evidence for the pathway: by sequence model
